speciogynine
Mus musculus, Comparative Toxicogenomics Database, MeSH C580856

Speciogynine binds to protein:
- Oprm1 (PMID 27192616)
